Rnf170 mouse PMID:26433933
GO-CAM causal activity model. Organism: Mus musculus.

Activities:
1. activity of Rnf170 [mutant phenotype: PMID 26433933]
   is causally upstream of or within adult walking behavior [mutant phenotype: PMID 26433933]

2. activity of Rnf170 [mutant phenotype: PMID 26433933]
   is causally upstream of or within response to activity [mutant phenotype: PMID 26433933]

3. activity of Rnf170 [mutant phenotype: PMID 26433933]
   is causally upstream of or within response to temperature stimulus [mutant phenotype: PMID 26433933]

4. activity of Rnf170 [direct assay: PMID 26433933]
   occurs in: cerebral cortex [PMID 26433933]

5. activity of Rnf170 [direct assay: PMID 26433933]
   occurs in: spinal cord [PMID 26433933]

6. activity of Rnf170 [direct assay: PMID 26433933]
   occurs in: cerebellum [PMID 26433933]

Gene products: Rnf170